lentopeptins biosynthetic gene cluster (FunBGCs FBGC00547)

Organism: Aspergillus lentulus IFM 54703
Core enzymes: NRPS

Genes, in cluster order
- lenC (ALT_0152; GAQ02831.1; 528 aa, -): cytochrome P450 monooxygenase LenC
- lenB (ALT_0153; GAQ02832.1; 722 aa, -): phenylalanine ammonia-lyase LenB
- lenA (ALT_0154; GAQ02833.1; 5065 aa, +): nonribosomal peptide synthetase LenA

References: PMID 35302734, doi:10.1021/jacs.1c13621